A biosynthetic gene cluster
Organism: Streptomyces sp. HKI0576 (NCBI taxon 995841)
Biosynthetic class: terpene, Sesquiterpene (prenyltransferases xiaM; synthases xiaE); other ('Alkaloid')
Locus: HE815466.1. Evidence linking the locus to the compound: Knock-out studies; Enzymatic assays; Heterologous expression
Annotation: completeness complete, quality questionable.

Genes, in cluster order
- xiaA (CCH63727.1): XiaA protein
- xiaB (CCH63728.1): XiaB protein. predicted role: biosynthetic, additional; domains DXP_synthase_N, TPP_enzyme_C
- xiaC (CCH63729.1): XiaC protein
- xiaD (CCH63730.1): XiaD protein. predicted role: regulatory
- xiaE (CCH63731.1): XiaE protein
- xiaF (CCH63732.1): XiaF protein. predicted role: biosynthetic, additional
- xiaG (CCH63733.1): XiaG protein
- xiaH (CCH63734.1): XiaH protein. predicted role: biosynthetic, additional
- xiaI (CCH63735.1): Indole oxygenase. predicted role: other
- xiaJ (CCH63736.1): XiaJ protein. predicted role: biosynthetic, additional; domains p450
- xiaK (CCH63737.1): XiaK protein. predicted role: biosynthetic, additional
- xiaL (CCH63738.1): XiaL protein. predicted role: biosynthetic, additional
- xiaM (CCH63739.1): Cytochrome P450. predicted role: biosynthetic, additional
- xiaN (CCH63740.1): XiaN protein. predicted role: regulatory
- xiaO (CCH63741.1): XiaO protein. predicted role: regulatory

References: PMID 22591327, PMID 22968942, PMID 23205935, doi:10.1016/j.bmcl.2010.09.010, doi:10.1039/c1ob05283g, doi:10.1002/anie.201204087, doi:10.1002/ejoc.201200599, doi:10.1002/anie.201506541

This cluster makes xiamycin, indosespene, sespenine, dixiamycin A and 4 more (MIBiG BGC0000665).

Compounds
- xiamycin: C23H25NO3, 363.1834 Da; class Meroterpenoid; SMILES [H][C@@]12CCC3=C(C=C4C(NC5=C4C=CC=C5)=C3)[C@@]1(C)CC[C@H](O)[C@@]2(C)C(O)=O; bioactivity: antiviral; structure evidence: NMR [doi:10.1016/j.bmcl.2010.09.010]; database ids npatlas:NPA012008
- indosespene: C23H29NO3, 367.2147 Da; class Meroterpenoid; SMILES C[C@]12CC[C@@H]([C@@]([C@@H]1CCC(=C)[C@@H]2CC3=CNC4=CC=CC=C43)(C)C(=O)O)O; structure evidence: NMR [doi:10.1039/c1ob05283g]; database ids pubchem:53468951
- sespenine: C23H29NO4, 383.2097 Da; SMILES C[C@]12CC[C@@H]([C@@]([C@@H]1CC[C@@]34[C@@H]2CC(=O)[C@@H](C3)NC5=CC=CC=C45)(C)C(=O)O)O; structure evidence: NMR [doi:10.1039/c1ob05283g]; database ids pubchem:129822920
- dixiamycin A: C46H48N2O6, 724.3512 Da; class Meroterpenoid; SMILES C[C@]12CC[C@@H]([C@@]([C@@H]1CCC3=CC4=C(C=C23)C5=CC=CC=C5N4N6C7=CC=CC=C7C8=C6C=C9CC[C@@H]1[C@@](C9=C8)(CC[C@@H]([C@@]1(C)C(=O)O)O)C)(C)C(=O)O)O; structure evidence: NMR [doi:10.1002/anie.201204087]; NMR [doi:10.1002/ejoc.201200599]
- dixiamycin B: C46H48N2O6, 724.3512 Da; class Meroterpenoid; SMILES C[C@]12CC[C@@H]([C@@]([C@@H]1CCC3=CC4=C(C=C23)C5=CC=CC=C5N4N6C7=CC=CC=C7C8=C6C=C9CC[C@@H]1[C@@](C9=C8)(CC[C@@H]([C@@]1(C)C(=O)O)O)C)(C)C(=O)O)O; structure evidence: NMR [doi:10.1002/anie.201204087]; NMR [doi:10.1002/ejoc.201200599]
- sulfadixiamycin A: C46H48N2O8S, 788.3131 Da; class Meroterpenoid; SMILES C[C@]12CC[C@@H]([C@@]([C@@H]1CCC3=CC4=C(C=C23)C5=C(N4)C=CC(=C5)S(=O)(=O)N6C7=CC=CC=C7C8=C6C=C9CC[C@@H]1[C@@](C9=C8)(CC[C@@H]([C@@]1(C)C(=O)O)O)C)(C)C(=O)O)O; structure evidence: NMR [doi:10.1002/anie.201506541]; database ids pubchem:156580494
- sulfadixiamycin B: C46H48N2O8S, 788.3131 Da; class Meroterpenoid; SMILES C[C@]12CC[C@@H]([C@@]([C@@H]1CCC3=CC4=C(C=C23)C5=C(N4)C=CC(=C5)S(=O)(=O)C6=CC7=C(C=C6)NC8=C7C=C9C(=C8)CC[C@@H]1[C@@]9(CC[C@@H]([C@@]1(C)C(=O)O)O)C)(C)C(=O)O)O; structure evidence: NMR [doi:10.1002/anie.201506541]; database ids pubchem:132821180
- sulfadixiamycin C: C46H48N2O8S, 788.3131 Da; class Meroterpenoid; SMILES C[C@]12CC[C@@H]([C@@]([C@@H]1CCC3=CC4=C(C=C23)C5=C(N4)C=CC(=C5)S(=O)(=O)C6=C7C(=CC8=C6CC[C@@H]9[C@@]8(CC[C@@H]([C@@]9(C)C(=O)O)O)C)C1=CC=CC=C1N7)(C)C(=O)O)O; structure evidence: NMR [doi:10.1002/anie.201506541]; database ids pubchem:148126797